Apraclonidine Drug Metabolism Action Pathway (PW145062)

Organism: Homo sapiens
Category: Drug Action

Compounds and other labels in the diagram:
Apraclonidine